Mechanism of Sirtuins in the occurrence and development of obesity
Role of sirtuins in obesity and osteoporosis: molecular mechanisms and therapeutic targets. Yikuan Du, et al. Cell Commun Signal. 2025;23(NA). PMC11724515, F1

The mechanism of Sirtuins in the occurrence and development of obesity. A Downregulation of SIRT7, which promotes SIRT1 autoactivation. ERα induces SIRT1 expression, SIRT1 deacetylation, ATK and STAT3 activation, and inhibits adipogenesis via the mTOR-ULK1 and p55 cascades. SIRT6 deficiency can activate insulin signaling, promote Akt phosphorylation, promote BAT and muscle glucose uptake, and promote FoxO1 phosphorylation, reduce ATGL synthesis and reduce TG hydrolysis efficiency. SIRT3 promotes ATP production in mitochondria through deacetylation of proteins in the electron transport chain complex. B EA promotes PPARγ deacetylation, regulates PGC-1α-TFAM-UCP1, and remodels WAT into BAT. Berberine regulates PPARγ deacetylation through AMPK/SIRT1 pathway. C Multiple adipokines, such as APN and LP, that can be derived from adipocytes. SIRT1 can regulate the expression and secretion of adiponectin in adipocytes. Overexpression of SIRT1 in the hypothalamus can increase sensitivity to LP and inhibit weight gain. SIRT1 and APN decreased with increasing total and trunk fat mass, whereas the opposite was true for leptin. Abbreviation: ERα, estrogen receptor α; AceCS2, acetylase a synthetase 2; ATGL, triglyceride lipase; BAT, brown adipose tissue; EA, electroacupuncture; APN, adiponectin; LP, leptin

Candidate Homo sapiens genes, from OCR of the figure and alias matching: SIRT7, ADIPOR1, CD38, TG, FOXO1, SIRT6, SIRT3, SIRT1, STAT3
